ubiquitinyl hydrolase 1 (peptidase C12 type) (EC 3.4.19.12): catalytic mechanism

Ubiquitin C-terminal hydrolase belongs to the peptidase C12 family and catalyses the hydrolysis of the peptide bond between the C-terminus of ubiquitin and either the epsilon amino group of a lysine residue or the alpha amino group of a protein. Ubiquitin is added enzymatically to the side-chains of lysine residues of acceptor proteins, with polyubiquination possible. The removal of the adducts is important for several reasons. Firstly, ubiquitin genes encode fusion proteins of either alpha-linked polyubiquitin or ubiquitin followed by a C-terminal peptide extension; in both cases proteolytic processing is required to generate ubiquitin monomers. Secondly, proteins are targeted for degradation by attachment of polyubiquitin chains: one ubiquitin molecule is linked to a lysine epsilon amino group of the protein to be targeted, a second ubiquitin is attached to a lysine residue of the first, and so on. Proteolytic processing is therefore required for release of polyubiquitin from the remnants of 26S proteasome substrates and for disassembly of polyubiquitin in order to recycle monomeric ubiquitin. Ubiquitin C-terminal hydrolases (UCHs) constitute one of two main classes of de-ubiquitinating enzymes, the other being the UBPs (ubiquitin-specific proteases). In yeast UCH and UBP substrate specificities probably overlap, although the physiological substrates of UCH are unclear. Higher organisms can contain several different UCH enzymes, some of which are tissue specific and likely to target distinct substrates. UCHs are quite specific, cleaving only after the C-terminal glycine of ubiqutin.
Reference protein: Ubiquitin carboxyl-terminal hydrolase isozyme L3, UCHL3 (P15374) of Homo sapiens (Human)
Reaction: Lys-Gly (CHEBI:73604) + water (CHEBI:15377) => L-lysine (CHEBI:18019) + glycine (CHEBI:15428)

Catalytic residues:
- Cys95 (Cys95 in PDB 1uch chain A, CATH 3.40.532.10), main-N: electrostatic stabiliser
- Gln89 (Gln89 in PDB 1uch chain A, CATH 3.40.532.10): electrostatic stabiliser
- Cys95 (Cys95 in PDB 1uch chain A, CATH 3.40.532.10): covalent catalysis, proton shuttle (general acid/base)
- His169 (His169 in PDB 1uch chain A, CATH 3.40.532.10): proton shuttle (general acid/base)
- Asp184 (Asp184 in PDB 1uch chain A, CATH 3.40.532.10): electrostatic stabiliser

Mechanism proposal 1 (rating 3 of 3): UCH hydrolyses the peptide bond at the C-terminus of ubiquitin to regenerate active ubiquitin from adducts with small nucleophiles and is thought to use the same catalytic mechanism as that established for the well-studied papain family of cysteine proteases. The catalytic Cys residue acts as a nucleophile to attack the peptide bond carbonyl and form an acyl-enzyme intermediate which is subsequently attacked and hydrolysed by a water molecule. His 169 functions to deprotonate Cys 95 and so generate the nucleophilic thiolate. It also protonates the departing amine leaving group during formation of the acyl-enzyme intermediate, and deprotonates the hydrolytic water molecule. Its pKa is modified by Asp 184. The backbone NH of Cys 95 and the sidechain amide of Gln 89 form an 'oxyanion-hole' that stabilises accumulation of negative charge on the carbonyl oxygen during nucleophilic attack on the peptide group.
Step 1. 
References: Substrate Binding and Catalysis by Ubiquitin C-Terminal Hydrolases: Identification of Two Active Site Residues† (PMID:8639624); Crystal structure of a deubiquitinating enzyme (human UCH-L3) at 1.8 Å resolution (PMID:9233788); Structural basis for the specificity of ubiquitin C-terminal hydrolases (PMID:10406793); doi:10.1006/jmbi.1999.3038; A genomic and functional inventory of deubiquitinating enzymes. (PMID:16325574)
